pyya (ZFIN:ZDB-GENE-980526-71)
GO-CAM causal activity model. Organism: Danio rerio.

Annotated activities:
- pyya has neuropeptide Y receptor binding [PMID 23508731]
- pyya has protein binding; input npy2r [PMID 16257457]
- pyya has type 2 neuropeptide Y receptor binding [PMID 16359756]